A biochemical reaction

Equation
3-O-[N-Acetyl-beta-D-glucosaminyl-(1->4)-alpha-D-mannosyl]-L-threonyl-[protein] + UDP-N-acetyl-D-galactosamine <=> 3-O-[N-Acetyl-beta-D-galactosaminyl-(1->3)-N-acetyl-beta-D-glucosaminyl-(1->4)-alpha-D-mannosyl]-L-threonyl-[protein] + UDP

Compounds
UDP (C00015, C9H14N2O12P2)
UDP-N-acetyl-D-galactosamine (C00203, C17H27N3O17P2)
3-O-[N-Acetyl-beta-D-glucosaminyl-(1->4)-alpha-D-mannosyl]-L-threonyl-[protein] (C20723, C19H31N3O13R2)
3-O-[N-Acetyl-beta-D-galactosaminyl-(1->3)-N-acetyl-beta-D-glucosaminyl-(1->4)-alpha-D-mannosyl]-L-threonyl-[protein] (C20734, C27H44N4O18R2)

Substrate-product pairs
UDP / UDP-N-acetyl-D-galactosamine (RC00005)
3-O-[N-Acetyl-beta-D-glucosaminyl-(1->4)-alpha-D-mannosyl]-L-threonyl-[protein] / 3-O-[N-Acetyl-beta-D-galactosaminyl-(1->3)-N-acetyl-beta-D-glucosaminyl-(1->4)-alpha-D-mannosyl]-L-threonyl-[protein] (RC00049)

This reaction is UDP-N-acetyl-alpha-D-galactosamine:N-acetyl-beta-D-glucosaminyl-(1->4)-alpha-D-mannosyl-threonyl-[protein] 3-beta-N-acetyl-D-galactosaminyltransferase.
KEGG reaction R10620

Enzymes
protein O-mannose beta-1,3-N-acetylgalactosaminyltransferase (EC 2.4.1.313)

Orthologs
beta-1,3-N-acetylgalactosaminyltransferase 2 (B3GALNT2, K09654): human B3GALNT2

Cross-references
RHEA: 37670
